A mathematical model (Eukaryota)


Species
- Z1: initial 0.5
- Z2: initial 10
- Z3: initial 10
- Z4: initial 100
- E1: initial 0
- E2: initial 0
- E3: initial 0
- E4: initial 0

Rules and equations
- d(Z1)/dt = (-(mu1 * E2 + mu5 * E4)) * Z1 + k1 * E1
- d(Z2)/dt = (-mu2) * E1 * Z2 + k2 * E2
- d(Z3)/dt = (-(mu23 * E2 + mu3 * E4)) * Z3 + k3 * E3
- d(Z4)/dt = (-mu4) * E3 * Z4 + k4 * E4
- d(E1)/dt = (mu1 * E2 + mu5 * E4) * Z1 - k1 * E1
- d(E2)/dt = mu2 * E1 * Z2 - k2 * E2
- d(E3)/dt = (mu23 * E2 + mu3 * E4) * Z3 - k3 * E3
- d(E4)/dt = mu4 * E3 * Z4 - k4 * E4

Parameters
mu1 = 1; mu2 = 0.1; mu23 = 0.1; mu3 = 0.1; mu4 = 0.1; k1 = 1; k2 = 1; k3 = 5; k4 = 5; mu5 = 1

Initial assignments
- E1 = 0.001 * Z1 / 0.999

This is Beltrami1995_ThrombinGeneration_C (BioModels BIOMD0000000368).

Organism: Eukaryota
Publication: PMID 7568009
Annotated as: GO:0007596